EC 2.1.1.229: tRNA (carboxymethyluridine(34)-5-O)-methyltransferase

Reaction catalysed:
- 5-(carboxymethyl)uridine(34) in tRNA + S-adenosyl-L-methionine = 5-(2-methoxy-2-oxoethyl)uridine(34) in tRNA + S-adenosyl-L-homocysteine
Other names: tRNA methyltransferase 9
Comments:
- The enzyme catalyzes the post-translational modification of uridine residues at the wobble position 34 of the anticodon loop of tRNA.
Class: Transferases (EC 2.-.-.-) > Transferring one-carbon groups (EC 2.1.-.-) > Methyltransferases (EC 2.1.1.-)
Rhea reactions: 5-(carboxymethyl)uridine(34) in tRNA + S-adenosyl-L-methionine = 5-(2-methoxy-2-oxoethyl)uridine(34) in tRNA + S-adenosyl-L-homocysteine (RHEA:43208)
Cofactors recorded on its proteins: Fe(2+) (5)

Swiss-Prot proteins (9 in 9 organisms):
- Arabidopsis thaliana (Mouse-ear cress): TRM9 (Q94A09)
- Bos taurus (Bovine): ALKBH8 (A1A4L5)
- Haloferax volcanii (strain ATCC 29605 / DSM 3757 / JCM 8879 / NBRC 14742 / NCIMB 2012 / VKM B-1768 / DS2) (Halobacterium volcanii): trm9 (D4GVK8)
- Homo sapiens (Human): ALKBH8 (Q96BT7)
- Macaca fascicularis (Crab-eating macaque) (Cynomolgus monkey): ALKBH8 (Q95K79)
- Mus musculus (Mouse): Alkbh8 (Q80Y20)
- Saccharomyces cerevisiae (strain ATCC 204508 / S288c) (Baker's yeast): TRM9 (P49957)
- Schizosaccharomyces pombe (strain 972 / ATCC 24843) (Fission yeast): trm9 (Q10224)
- Xenopus tropicalis (Western clawed frog) (Silurana tropicalis): alkbh8 (Q07G10)
